3,6-anhydro-L-galactonate (cpd35293) in ModelSEED biochemistry

formula C6H9O6, charge -1, mass 177.133; SMILES O=C([O-])[C@@H](O)[C@@H]1OC[C@H](O)[C@H]1O; InChIKey ZDDQAAZBPZGPRB-SKNVOMKLSA-M

MetaCyc CPD-17129; ChEBI 83435

Formed in:
- H2O + 3,6-anhydrogalactofuranose + NAD-P-OR-NOP <=> 2 H+ + NADH-P-OR-NOP + 3,6-anhydro-L-galactonate (rxn42287)
- H2O + 3,6-anhydro-alpha-L-galactopyranose + NAD-P-OR-NOP <=> 2 H+ + NADH-P-OR-NOP + 3,6-anhydro-L-galactonate (rxn45737, EC 1.2.1.92)
- H2O + NADP + 3,6-anhydro-alpha-L-galactopyranose <=> NADPH + 2 H+ + 3,6-anhydro-L-galactonate (rxn51251)
- H2O + NAD + 3,6-anhydro-alpha-L-galactopyranose <=> NADH + 2 H+ + 3,6-anhydro-L-galactonate (rxn51751)
Consumed in:
- 3,6-anhydro-L-galactonate <=> 2-keto-3-deoxy-L-galactonate (rxn48149, EC 5.5.1.25)